L-methionine biosynthesis via salvage pathway in Shewanella halifaxensis (strain HAW-EB4)

Class: Amino-acid biosynthesis

Sub-pathway: S-methyl-5-thio-alpha-D-ribose 1-phosphate from S-methyl-5'-thioadenosine (hydrolase route)
Step 1 of 2: 5'-methylthioadenosine/S-adenosylhomocysteine nucleosidase, gene mtnN (Shal_1051), UniProt B0TIS5, EC 3.2.2.9
  S-adenosyl-L-homocysteine + H2O = S-(5-deoxy-D-ribos-5-yl)-L-homocysteine + adenine [RHEA:17805]
  S-methyl-5'-thioadenosine + H2O = 5-(methylsulfanyl)-D-ribose + adenine [RHEA:13617]
  5'-deoxyadenosine + H2O => 5-deoxy-D-ribose + adenine [RHEA:29859]
  Function: Catalyzes the irreversible cleavage of the glycosidic bond in both 5'-methylthioadenosine (MTA) and S-adenosylhomocysteine (SAH/AdoHcy) to adenine and the corresponding thioribose, 5'-methylthioribose and S-ribosylhomocysteine, respectively. Also cleaves 5'-deoxyadenosine, a toxic by-product of radical S-adenosylmethionine (SAM) enzymes, into 5-deoxyribose and adenine.
  Evidence for the pathway: by sequence model

Sub-pathway: L-methionine from S-methyl-5-thio-alpha-D-ribose 1-phosphate
Step 3 of 6: Enolase-phosphatase E1, gene mtnC (Shal_0067), UniProt B0TM50, EC 3.1.3.77
  5-methylsulfanyl-2,3-dioxopentyl phosphate + H2O = 1,2-dihydroxy-5-(methylsulfanyl)pent-1-en-3-one + phosphate [RHEA:21700]
  Cofactors: Mg(2+)
  Evidence for the pathway: by sequence model
Step 4 of 6: Enolase-phosphatase E1, gene mtnC (Shal_0067), UniProt B0TM50, EC 3.1.3.77
  5-methylsulfanyl-2,3-dioxopentyl phosphate + H2O = 1,2-dihydroxy-5-(methylsulfanyl)pent-1-en-3-one + phosphate [RHEA:21700]
  Cofactors: Mg(2+)
  Function: Bifunctional enzyme that catalyzes the enolization of 2,3-diketo-5-methylthiopentyl-1-phosphate (DK-MTP-1-P) into the intermediate 2-hydroxy-3-keto-5-methylthiopentenyl-1-phosphate (HK-MTPenyl-1-P), which is then dephosphorylated to form the acireductone 1,2-dihydroxy-3-keto-5-methylthiopentene (DHK-MTPene).
  Evidence for the pathway: by sequence model
